Sanchinoside C1 (cpd05842) in ModelSEED biochemistry

formula C42H72O14, charge 0, mass 800.0; SMILES CC(C)=CCCC(C)(O[C@@H]1O[C@H](CO)[C@@H](O)[C@H](O)[C@H]1O)[C@H]1CC[C@]2(C)[C@@H]1[C@H](O)C[C@@H]1[C@@]3(C)CC[C@H](O)C(C)(C)[C@@H]3[C@@H](O[C@@H]3O[C@H](CO)[C@@H](O)[C@H](O)[C@H]3O)C[C@]12C; InChIKey YURJSTAIMNSZAE-HHNZYBFYSA-N

Synonyms: (20S)-ginsenoside Rg1; (3beta,6alpha,12beta)-3,12-dihydroxydammar-24-ene-6,20-diyl bis-beta-D-glucopyranoside; (3beta,alpha,12beta)-20-(beta-D-glucopyranosyloxy)-3,12-dihydroxydammar-24-en-6-yl beta-D-glucopyranoside; Ginsenoside A2; Ginsenoside Rg1; Panaxoside A; Panaxoside Rg1; Rg1

KEGG C08946; MetaCyc CPD-15445; ChEBI 67987

Formed in:
- UDP-glucose + Ginsenoside F1 <=> UDP + H+ + Sanchinoside C1 (rxn41641, EC 2.4.1.dv)
- H2O + ginsenoside R1 <=> Xylose + Sanchinoside C1 (rxn45812)
- H2O + Ginsenoside Re <=> L-Rhamnose + Sanchinoside C1 (rxn47888)
- H2O + (20S)-ginsenoside Re <=> L-Rhamnose + Sanchinoside C1 (rxn51244)
- H2O + (20S)-ginsenoside R1 <=> Xylose + Sanchinoside C1 (rxn51245)
- UDP-glucose + (20S)-ginsenoside F1 <=> UDP + H+ + Sanchinoside C1 (rxn54390)
Consumed in:
- H2O + Sanchinoside C1 => D-Glucose + Ginsenoside F1 (rxn46119)
- H2O + Sanchinoside C1 => D-Glucose + (20S)-ginsenoside F1 (rxn51246)